Reaction: H(+) (MNXM1) + mycothione (MNXM732149) + NADPH (MNXM738702) = NADP(+) (MNXM5) + 2 mycothiol (MNXM726899)
Mass and charge balanced.
Compounds:
- H(+) (MNXM1; mnx:PROTON), H, charge 1, SMILES [H+]
- mycothione (MNXM732149; chebi:16086), C34H58N4O24S2, charge 0, SMILES CC(=O)N[C@@H](CSSC[C@H](NC(C)=O)C(=O)N[C@H]1[C@@H](O[C@@H]2[C@H](O)[C@H](O)[C@@H](O)[C@H](O)[C@H]2O)O[C@H](CO)[C@@H](O)[C@@H]1O)C(=O)N[C@H]1[C@@H](O[C@@H]2[C@H](O)[C@H](O)[C@@H](O)[C@H](O)[C@H]2O)O[C@H](CO)[C@@H](O)[C@@H]1O
- NADPH (MNXM738702; chebi:57783), C21H26N7O17P3, charge -4, SMILES NC(=O)C1=CN([C@@H]2O[C@H](COP(=O)([O-])OP(=O)([O-])OC[C@H]3O[C@@H](N4C=NC5=C4N=CN=C5N)[C@H](OP(=O)([O-])[O-])[C@@H]3O)[C@@H](O)[C@H]2O)C=CC1
- NADP(+) (MNXM5; chebi:58349), C21H25N7O17P3, charge -3, SMILES NC(=O)C1=CC=C[N+]([C@@H]2O[C@H](COP(=O)([O-])OP(=O)([O-])OC[C@H]3O[C@@H](N4C=NC5=C4N=CN=C5N)[C@H](OP(=O)([O-])[O-])[C@@H]3O)[C@@H](O)[C@H]2O)=C1
- mycothiol (MNXM726899; chebi:16768), C17H30N2O12S, charge 0, SMILES CC(=O)N[C@@H](CS)C(=O)N[C@H]1[C@@H](O[C@@H]2[C@H](O)[C@H](O)[C@@H](O)[C@H](O)[C@H]2O)O[C@H](CO)[C@@H](O)[C@@H]1O

The same reaction in each source database:
- Rhea: 2 mycothiol + NADP(+) = mycothione + NADPH + H(+)
- SABIO-RK: NADP+ + 2 Mycothiol = H+ + NADPH + Mycothione
- ModelSEED: NADP + 2 Mycothiol = NADPH + H+ + Mycothione

Names: mycothiol:NADP+ oxidoreductase; R05716; mycothiol-disulfide reductase; mycothiol:NAD(P)+ oxidoreductase; mycothione reductase
EC numbers: 1.8.1.15 (mycothione reductase)
Source identifiers: Rhea 12685, SABIO-RK 5310, ModelSEED rxn03982
MetaNetX MNXR149288
